A KEGG ortholog group

## Pathways
- mTOR signaling pathway (map04150)
- AMPK signaling pathway (map04152)

## Diseases
- Polyhydramnios, megalencephaly, and symptomatic epilepsy (H01112)

## Functional classification
- KEGG Orthology (KO) > Brite Hierarchies > Protein families: metabolism > Protein kinases
- Protein kinases > Serine/threonine kinases: STE group > STE20 family

Name of this ortholog: STE20-related kinase adapter protein alpha
KEGG ortholog K08271
Symbol: STRADA, LYK5

## Genes in model organisms
- Homo sapiens (human): STRADA
- Mus musculus (house mouse): Strada
- Drosophila melanogaster (fruit fly): Stlk
- Caenorhabditis elegans (nematode): strd-1
- Rattus norvegicus (rat): Strada
- Danio rerio (zebrafish): strada

## References
- Baas AF et al. Activation of the tumour suppressor kinase LKB1 by the STE20-like pseudokinase STRAD. EMBO J 22:3062-72 (2003) doi:10.1093/emboj/cdg292
